Operon: ohsC
Organism: Escherichia coli K-12 MG1655
Source: RegulonDB 14.5
Location: 2700520-2700598, forward strand
Promoter sequences: the transcription start is the capital letter

Genes in order:
1. ohsC (b4608): small regulatory RNA OhsC

Transcription units:
- ohsC, from promoter ohsCp (sigma70), start -2 from ohsC, sequence ttttatgctaaagattgcaagttgcttgtaaaagataagtacactgatccataatcgctgTtgttgagggtgcatgctgca. Strong evidence, PMID 15718303.
